APC2 (SGD:S000004117)
GO-CAM causal activity model. Organism: Saccharomyces cerevisiae S288C.

Annotated activities:
- APC2 acts in exit from mitosis [genetic interaction: PMID 9430641]
- APC2 acts in anaphase-promoting complex-dependent catabolic process [mutant phenotype: PMID 16481473]
- APC2 acts in metaphase/anaphase transition of mitotic cell cycle [genetic interaction: PMID 9430641]
- APC2 acts in protein ubiquitination [mutant phenotype: PMID 16481473]
- APC2 acts in positive regulation of mitotic actomyosin contractile ring contraction [mutant phenotype: PMID 19109423]
Other statements:
- APC2 (contributes to ubiquitin protein ligase activity) [mutant phenotype: PMID 16481473]
- APC2 (part of anaphase-promoting complex) [direct assay: PMID 9469814]